Reaction: 8-oxo-(5Z,9E,11Z,14Z)-eicosatetraenoate + H2O = (8R)-hydroperoxy-(5Z,9E,11Z,14Z)-eicosatetraenoate
Mass and charge balanced.

The same reaction in each source database:
- MetaCyc: (8R)-HpETE => 8-oxo-ETE + H2O
- Rhea: (8R)-hydroperoxy-(5Z,9E,11Z,14Z)-eicosatetraenoate = 8-oxo-(5Z,9E,11Z,14Z)-eicosatetraenoate + H2O
- ModelSEED: 8(R)-HPETE = H2O + (5Z,9E,11Z,14Z)-8-oxoicosa-5,9,11,14-tetraenoate

Names: hydroperoxy icosatetraenoate dehydratase
EC numbers: 4.2.1.152 (hydroperoxy icosatetraenoate dehydratase)
Source identifiers: MetaCyc RXN-14944, Rhea 37935, ModelSEED rxn46803
MetaNetX MNXR119026
